NACC2 (Homo sapiens): relations recorded in Comparative Toxicogenomics Database
Pathway Commons computed the links between genes from records about chemicals. Many just mean that two genes share a chemical or a treatment in the cited papers.

NACC2 has its expression controlled by INS [PMID 28628672]; NOG [PMID 27188386]; PPARA [PMID 19710929].
NACC2 is affected by 3-isobutyl-1-methyl-7H-xanthine [PMID 28628672]; Aflatoxin B2 alpha [PMID 30157460]; N(alpha)-methyl-L-tryptophan [PMID 31054353]; N-methyl-4-phenylpyridinium [PMID 24810058]; Vitamin E [PMID 19244175]; Zinc deficiency [PMID 18593933]; acrolein [PMID 32699268]; aflatoxin B1 [PMID 30157460]; alpha-pinene [PMID 32699268]; benzo[a]pyrene [PMID 26238291, 27901495, 30157460]; bis(2-ethylhexyl) phthalate [PMID 31163220]; bisphenol A [PMID 25181051, 31601247, 33221593, 36232920]; bisphenol F [PMID 28628672]; butanal [PMID 26079696]; cyclosporin A [PMID 25562108]; cylindrospermopsin [PMID 24921660]; dexamethasone [PMID 28628672]; diazinon [PMID 22964155]; dicrotophos [PMID 28302478]; dorsomorphin [PMID 27188386]; entinostat [PMID 26272509, 27188386]; formaldehyde [PMID 20655997]; fulvestrant [PMID 31601247]; hydrogen peroxide [PMID 20044591]; indometacin [PMID 28628672].
NACC2 is affected by leflunomide [PMID 28988120]; levonorgestrel [PMID 19074003]; menadione [PMID 20044591]; methylmercury chloride [PMID 23179753, 26272509, 27188386]; ozone [PMID 32699268, 35430440]; paracetamol [PMID 21420995, 26690555]; phenobarbital [PMID 19159669, 23091169]; pirinixic acid [PMID 19710929]; propanal [PMID 26079696]; quercetin [PMID 21632981]; silicon dioxide [PMID 25895662]; sunitinib [PMID 31533062]; temozolomide [PMID 31758290]; testosterone undecanoate [PMID 19074003]; theophylline [PMID 18951874]; triclosan [PMID 30510588]; valproic acid [PMID 23179753, 27188386, 29154799]; volatile organic compound [PMID 32699268].